Pathway figure: This schematic illustrates the molecular pathway of exosomes, from biogenesis and secretion to uptake and function in recipient cells
Paper: Exosome-mediated cell-cell communication: a new perspective on the mechanisms and therapeutic potential of diabetic microvascular complications. Ye-xin Chen, et al. Front Pharmacol. 2026 May 29;17(NA). PMC13259670, F1
Text mining of the figure suggests these Homo sapiens genes: CD63, HNRNPA2B1, YBX1, SNAR-E

Caption: This schematic illustrates the molecular pathway of exosomes, from biogenesis and secretion to uptake and function in recipient cells. Exosomes arise from the endosomal pathway, where cargo is sorted via ESCRT-dependent or -independent mechanisms before being secreted extracellularly under the regulation of related proteins. Recipient cells internalize exosomes through multiple ways including endocytosis or macropinocytosis. Internal contents can either escape endosomes to activate functional pathways or undergo lysosomal degradation. The timeline traces exosome research from foundational discovery to their roles in diabetic microvascular complications, offering a clear framework for understanding their pathophysiological roles in disease. DKD, Diabetic Kidney Disease; HG, High Glucose; SCs, Schwann Cells; DPN, Diabetic Peripheral Neuropathy; ILVs, Intraluminal Vesicles; MVBs, Multivesicular Bodies; ESCRT, Endosomal Sorting Complex Required for Transport; VPS4, Vacuolar Protein Sorting 4; RBPs, RNA-binding proteins; PS, Phosphatidylserine; HSPGs, Heparan Sulfate Proteoglycans
